a nascent peptidoglycan (S. aureus) (cpd44931) in ModelSEED biochemistry

formula C153H249N28O53P2R, charge -2; SMILES *O[C@H]1[C@H](O)[C@@H](NC(C)=O)[C@H](O[C@H]2[C@H](O[C@H](C)C(=O)N[C@@H](C)C(=O)N[C@H](CCC(=O)N[C@@H](CCCCNC(=O)CNC(=O)CNC(=O)CNC(=O)CNC(=O)C[NH3+])C(=O)N[C@H](C)C(=O)N[C@H](C)C(=O)[O-])C(N)=O)[C@@H](NC(C)=O)[C@H](O[C@H]3[C@H](O)[C@@H](NC(C)=O)[C@H](O[C@H]4[C@H](O[C@H](C)C(=O)N[C@@H](C)C(=O)N[C@H](CCC(=O)N[C@@H](CCCCNC(=O)CNC(=O)CNC(=O)CNC(=O)CNC(=O)C[NH3+])C(=O)N[C@H](C)C(=O)N[C@H](C)C(=O)[O-])C(N)=O)[C@@H](NC(C)=O)[C@@H](OP(=O)([O-])OP(=O)([O-])OC/C=C(/C)CC/C=C(/C)CC/C=C(/C)CC/C=C(/C)CC/C=C(/C)CC/C=C(/C)CC/C=C(/C)CC/C=C(/C)CC/C=C(\C)CC/C=C(\C)CCC=C(C)C)O[C@@H]4CO)O[C@@H]3CO)O[C@@H]2CO)O[C@@H]1CO

Synonyms: undecaprenyl-diphospho-{[N-acetyl-beta-glucosaminyl-(1->4)]-N-acetylmuramoyl-L-alanyl-D-glutamyl-L-lysyl-(Gly5)-D-alanyl-D-alanine}n

MetaCyc CPD-24790

Formed in:
- H2O + N-acetylglucosamine--N-acetylmuramoyl-(tetrapeptide) diphospho-undecaprenol dimer with D,D cross-link (S. aureus) <=> Peptidoglycan-With-Cle-Pentagly-Bridges + a nascent peptidoglycan (S. aureus) (rxn58644)
Consumed in:
- a peptidoglycan internal segment (S. aureus) + a nascent peptidoglycan (S. aureus) <=> D-Alanine + N-acetylglucosamine--N-acetylmuramoyl-(tetrapeptide) diphospho-undecaprenol dimer with D,D cross-link (S. aureus) (rxn59666)